Data on one enzyme class from the literature (BRENDA)
Reaction: NTP + Nucleoside = NDP + nucleoside 5'-phosphate
Substrates and products in Burkholderia thailandensis: ATP + 2'-deoxyadenosine -> ADP + 2'-deoxyadenosine 5'-phosphate (phosphate donor specificity in the order of relaltive velocity: ITP (200%), TTP (130%), GTP (125%), ATP (100%), CTP (45%), UTP (40%)) [Ota 2008]; ATP + adenosine -> ADP + adenosine 5'-phosphate (phosphate donor specificity in the order of relaltive velocity: ITP (200%), TTP (130%), GTP (125%), ATP (100%), CTP (45%), UTP (40%)) [Ota 2008]; ATP + guanosine -> ADP + guanosine 5'-phosphate (phosphate donor specificity in the order of relaltive velocity: ITP (200%), TTP (130%), GTP (125%), ATP (100%), CTP (45%), UTP (40%)) [Ota 2008]; ATP + inosine -> ADP + inosine 5'-phosphate (phosphate donor specificity in the order of relaltive velocity: ITP (200%), TTP (130%), GTP (125%), ATP (100%), CTP (45%), UTP (40%)) [Ota 2008]; ATP + mizoribine -> ADP + mizoribine 5'-phosphate (i.e. 5-hydroxy-1-beta-D-ribofuranosyl-1H-imidazole-4-carboxamide. Phosphate donor specificity in the order of relaltive velocity: ITP (200%), TTP (130%), GTP (125%), ATP (100%), CTP (45%), UTP (40%)) [Ota 2008]; ATP + ribavirin -> ADP + ribavirin 5'-phosphate (phosphate donor specificity in the order of relaltive velocity: ITP (200%), TTP (130%), GTP (125%), ATP (100%), CTP (45%), UTP (40%)) [Ota 2008]; ATP + uridine -> ADP + uridine 5'-phosphate (phosphate donor specificity in the order of relaltive velocity: ITP (200%), TTP (130%), GTP (125%), ATP (100%), CTP (45%), UTP (40%)) [Ota 2008]; CTP + inosine -> CDP + inosine 5'-phosphate (phosphate donor specificity in the order of relaltive velocity: ITP (200%), TTP (130%), GTP (125%), ATP (100%), CTP (45%), UTP (40%)) [Ota 2008]; GTP + inosine -> GDP + inosine 5'-phosphate (phosphate donor specificity in the order of relaltive velocity: ITP (200%), TTP (130%), GTP (125%), ATP (100%), CTP (45%), UTP (40%)) [Ota 2008]; ITP + inosine -> IDP + inosine 5'-phosphate (phosphate donor specificity in the order of relaltive velocity: ITP (200%), TTP (130%), GTP (125%), ATP (100%), CTP (45%), UTP (40%)) [Ota 2008]; in the presence of D-ribose, L-ribose, fructose, glucose, 2-deoxy-glucose, xanthosine, galactose, xylose, N-acetyl glucosamine, fructose-6-phosphate, mannose-6-phosphate and ribose-5-phosphate, the activity is below the detection limit. No activity with cytidine or thamidine [Ota 2008]; TTP + inosine -> TDP + inosine 5'-phosphate (phosphate donor specificity in the order of relaltive velocity: ITP (200%), TTP (130%), GTP (125%), ATP (100%), CTP (45%), UTP (40%)) [Ota 2008]
Substrates and products in Burkholderia thailandensis: UTP + inosine -> UDP + inosine 5'-phosphate (phosphate donor specificity in the order of relaltive velocity: ITP (200%), TTP (130%), GTP (125%), ATP (100%), CTP (45%), UTP (40%)) [Ota 2008]
Metals and ions in Burkholderia thailandensis: Co2+ (enzyme activity requires the presence of divalent cations. Mn2+ is the most efficient, followed by Mg2+, Ni2+ and Co2+) [Ota 2008]; Mg2+ (enzyme activity requires the presence of divalent cations. Mn2+ is the most efficient, followed by Mg2+, Ni2+ and Co2+. Maximum activity is attained when the ATP/Mg2+ concentration ratio is 0.5) [Ota 2008]; Ni2+ (enzyme activity requires the presence of divalent cations. Mn2+ is the most efficient, followed by Mg2+, Ni2+ and Co2+) [Ota 2008]
Inhibitors (-) in Burkholderia thailandensis: adenosine (concentrations above 0.1 mM lead to reduction in enzyme activity) [Ota 2008]; Inosine (concentrations above 0.1 mM lead to reduction in enzyme activity) [Ota 2008]
KM in Burkholderia thailandensis: 0.02 mM for adenosine (pH 7.0, 37°C) [Ota 2008]; 0.15 mM for Inosine (pH 7.0, 37°C) [Ota 2008]; 0.46 mM for guanosine (pH 7.0, 37°C) [Ota 2008]; 0.6-3 mM for ATP (pH 7.0, 37°C) [Ota 2008]; 0.79 mM for ribavirin (pH 7.0, 37°C) [Ota 2008]; 0.87 mM for mizoribine (pH 7.0, 37°C) [Ota 2008]; 1.1 mM for 2'-deoxyadenosine (pH 7.0, 37°C) [Ota 2008]; 1.7 mM for uridine (pH 7.0, 37°C) [Ota 2008]
kcat/KM in Burkholderia thailandensis: 0.04 mM-1 s-1 for mizoribine (pH 7.0, 37°C) [Ota 2008]; 0.08 mM-1 s-1 for ribavirin (pH 7.0, 37°C) [Ota 2008]; 0.24 mM-1 s-1 for guanosine (pH 7.0, 37°C) [Ota 2008]; 0.28 mM-1 s-1 for uridine (pH 7.0, 37°C) [Ota 2008]; 0.84 mM-1 s-1 for 2'-deoxyadenosine (pH 7.0, 37°C) [Ota 2008]; 6.05 mM-1 s-1 for adenosine (pH 7.0, 37°C) [Ota 2008]; 16 mM-1 s-1 for ATP (pH 7.0, 37°C) [Ota 2008]; 80 mM-1 s-1 for Inosine (pH 7.0, 37°C) [Ota 2008]
Subunits in Burkholderia thailandensis: homodimer (2 * 34000, SDS-PAGE) [Ota 2008]
Molecular weight in Burkholderia thailandensis: 34000 Da (2 * 34000, SDS-PAGE) [Ota 2008]; 64000 Da (gel filtration) [Ota 2008]
pH stability in Burkholderia thailandensis: 6-10 (37°C, 3 h, stable) [Ota 2008]
Thermal stability in Burkholderia thailandensis: 35 °C (pH 7.0, 20 min, stable) [Ota 2008]; 60 °C (pH 7.0, 20 min, 60% loss of activity) [Ota 2008]; 70 °C (pH 7.0, 20 min, complete inactivation) [Ota 2008]
Cloning in Burkholderia thailandensis: functionally overexpressed in Rhodococcus erythropolis [Ota 2008]
Substrates and products in Thermoplasma acidophilum: ATP + adenosine -> ADP + adenosine 5'-phosphate (catalytic efficiency with cytidine is 22% relative to guanosine) [Elkin 2013]; ATP + cytidine -> ADP + cytidine 5'-phosphate (catalytic efficiency with cytidine is 45% relative to guanosine) [Elkin 2013]; ATP + guanosine -> ADP + guanosine 5'-phosphate (phosphoryl donor specificity in order of decreasing Vmax: GTP > ATP > ITP. The catalytic efficiency of GTP is 39% compared to that of ATP) [Elkin 2013]; ATP + inosine -> ADP + inosine 5'-phosphate (catalytic efficiency with inosine is 62% relative to guanosine) [Elkin 2013]; GTP + guanosine -> GDP + guanosine 5'-phosphate (phosphoryl donor specificity in order of decreasing Vmax: GTP > ATP > ITP. The catalytic efficiency of GTP is 39% compared to that of ATP) [Elkin 2013]; ITP + guanosine -> IDP + guanosine 5'-phosphate (phosphoryl donor specificity in order of decreasing Vmax: GTP > ATP > ITP) [Elkin 2013]; negligible enzymatic activity with thymidine, uridine, and 2-deoxyadenosine. Negligible enzymatic activity is observed with UTP and TTP as phosphate donors [Elkin 2013]
Metals and ions in Thermoplasma acidophilum: Co2+ (kinase activity is observed with Mg2+ and Co2+ and to a lesser degree with Mn2+) [Elkin 2013]; Mg2+ (kinase activity is observed with Mg2+ and Co2+ and to a lesser degree with Mn2+) [Elkin 2013]; Mn2+ (kinase activity is observed with Mg2+ and Co2+ and to a lesser degree with Mn2+) [Elkin 2013]
KM in Thermoplasma acidophilum: 0.000208 mM for guanosine (pH 8.0, 22°C) [Elkin 2013]; 0.000411 mM for cytidine (pH 8.0, 22°C) [Elkin 2013]; 0.000712 mM for Inosine (pH 8.0, 22°C) [Elkin 2013]; 0.001 mM for adenosine (pH 8.0, 22°C) [Elkin 2013]; 0.0469 mM for ATP (pH 8.0, 22°C, cosubstrate: inosine) [Elkin 2013]; 0.185 mM for GTP (pH 8.0, 22°C) [Elkin 2013]
kcat in Thermoplasma acidophilum: 0.064 s-1 for cytidine (pH 8.0, 22°C) [Elkin 2013]; 0.072 s-1 for guanosine (pH 8.0, 22°C) [Elkin 2013]; 0.084 s-1 for adenosine (pH 8.0, 22°C) [Elkin 2013]; 0.16 s-1 for Inosine (pH 8.0, 22°C) [Elkin 2013]; 0.17 s-1 for ATP (pH 8.0, 22°C, cosubstrate: inosine) [Elkin 2013]; 0.27 s-1 for GTP (pH 8.0, 22°C) [Elkin 2013]
kcat/KM in Thermoplasma acidophilum: 1.4 mM-1 s-1 for GTP (pH 8.0, 22°C) [Elkin 2013]; 3.7 mM-1 s-1 for ATP (pH 8.0, 22°C, cosubstrate: inosine) [Elkin 2013]; 74.9 mM-1 s-1 for adenosine (pH 8.0, 22°C) [Elkin 2013]; 156 mM-1 s-1 for cytidine (pH 8.0, 22°C) [Elkin 2013]; 215 mM-1 s-1 for Inosine (pH 8.0, 22°C) [Elkin 2013]; 345 mM-1 s-1 for guanosine (pH 8.0, 22°C) [Elkin 2013]
Localisation in Thermoplasma acidophilum: intracellular [Elkin 2013]
Subunits in Thermoplasma acidophilum: dimer (2 * 32804, calculated from sequence) [Elkin 2013]; dimer (2 * 33000, SDS-PAGE, crystal structure) [Elkin 2013]
Molecular weight in Thermoplasma acidophilum: 32804 Da (2 * 32804, calculated from sequence) [Elkin 2013]; 33000 Da (2 * 33000, SDS-PAGE, crystal structure) [Elkin 2013]
pH optimum in Thermoplasma acidophilum: 6.6 [Elkin 2013]; 8 (assay at) [Elkin 2013]
pH range in Thermoplasma acidophilum: 6.2-7.8 (pH 6.2: about 60% of maximal activity, pH 7.8: about 75% of maximal activity) [Elkin 2013]
Temperature optimum in Thermoplasma acidophilum: 22 °C (assay at) [Elkin 2013]
Crystal structure in Thermoplasma acidophilum: sitting nanodroplet vapor diffusion method, crystal structure of Ta0880, determined at 1.91 A resolution reveals a dimer with each monomer composed of an alpha/beta/alpha sandwich domain and a smaller lid domain [Elkin 2013]
Natural substrates and products in Methanocaldococcus jannaschii: the enzyme plays a role in nucleotide metabolism [Hansen 2006]
Substrates and products in Methanocaldococcus jannaschii: ATP + cytidine -> ADP + CMP (at 70°C the Vmax/Km-value for cytidine is 93% of the Vmax/Km-value for inosine. At 50°C the Vmax/Km-value for cytidine is 59% of the Vmax/Km-value for inosine. Neither ADP, acetyl phosphate, nor diphosphate can replace ATP) [Hansen 2006]; ATP + guanosine -> ADP + GMP (at 70°C the Vmax/Km-value for guanosine is 52% of the Vmax/Km-value for inosine. At 50°C the Vmax/Km-value for guanosine is 52% of the Vmax/Km-value for inosine. Neither ADP, acetyl phosphate, nor diphosphate can replace ATP) [Hansen 2006]; ATP + inosine -> ADP + IMP (relative phosphoryl donor specificity: ATP (100%), ITP (41%), GTP (40%), UTP (8%), CTP (6%)) [Hansen 2006]; GTP + cytidine -> GDP + CMP (relative phosphoryl donor specificity: ATP (100%), ITP (41%), GTP (40%), UTP (8%), CTP (6%)) [Hansen 2006]; GTP + guanosine -> GDP + GMP (relative phosphoryl donor specificity: ATP (100%), ITP (41%), GTP (40%), UTP (8%), CTP (6%)) [Hansen 2006]; GTP + inosine -> GDP + IMP (relative phosphoryl donor specificity: ATP (100%), ITP (41%), GTP (40%), UTP (8%), CTP (6%)) [Hansen 2006]; ITP + cytidine -> IDP + CMP (relative phosphoryl donor specificity: ATP (100%), ITP (41%), GTP (40%), UTP (8%), CTP (6%)) [Hansen 2006]; ITP + guanosine -> IDP + GMP (relative phosphoryl donor specificity: ATP (100%), ITP (41%), GTP (40%), UTP (8%), CTP (6%)) [Hansen 2006]; ITP + inosine -> IDP + IMP (relative phosphoryl donor specificity: ATP (100%), ITP (41%), GTP (40%), UTP (8%), CTP (6%)) [Hansen 2006]; adenosine, xanthosine, 2'-deoxyadenosine, uridine, and thymidine are used at low rates, the enzyme catalyses the ATP-dependent phosphorylation of D-fructose 6-phosphate at an extremely low rate [Hansen 2006]
Metals and ions in Methanocaldococcus jannaschii: Mg2+ (there are two magnesium-binding sites per subunit: one Mg2+ (MO6) is coordinated octahedrally by six water molecules and is located between adenosine and AMPPNP in the active site and one Mg2+ (MO5) is coordinated by five water molecules and is positioned in the interface between the dimers in the crystal) [Arnfors 2006]; Co2+ (enzyme activity requires the presence of divalent cations. Mg2+ (100%) can be efficiently replaced by Mn2+ (97%) and partially by Ni2+ (31%) or Co2+ (6%)) [Hansen 2006]; Mg2+ (enzyme activity requires the presence of divalent cations. Mg2+ (100%) can be efficiently replaced by Mn2+ (97%) and partially by Ni2+ (31%) or Co2+ (6%)) [Hansen 2006]; Mn2+ (enzyme activity requires the presence of divalent cations. Mg2+ (100%) can be efficiently replaced by Mn2+ (97%) and partially by Ni2+ (31%) or Co2+ (6%)) [Hansen 2006]; Ni2+ (enzyme activity requires the presence of divalent cations. Mg2+ (100%) can be efficiently replaced by Mn2+ (97%) and partially by Ni2+ (31%) or Co2+ (6%)) [Hansen 2006]
KM in Methanocaldococcus jannaschii: 0.017 mM for cytidine (pH 7.0, 50°C, cosubstrate: ATP) [Hansen 2006]; 0.021 mM for Inosine (pH 7.0, 50°C, cosubstrate: ATP) [Hansen 2006]; 0.062 mM for guanosine (pH 7.0, 70°C, cosubstrate: ATP) [Hansen 2006]; 0.078 mM for guanosine (pH 7.0, 50°C, cosubstrate: ATP) [Hansen 2006]
Function in Methanocaldococcus jannaschii: physiological function (the enzyme plays a role in nucleotide metabolism) [Hansen 2006]
Subunits in Methanocaldococcus jannaschii: homodimer (2 * 34000, SDS-PAGE) [Hansen 2006]
Molecular weight in Methanocaldococcus jannaschii: 34000 Da (2 * 34000, SDS-PAGE) [Hansen 2006]; 68000 Da (gel filtration) [Hansen 2006]
pH optimum in Methanocaldococcus jannaschii: 7 [Hansen 2006]
pH range in Methanocaldococcus jannaschii: 6.1-8.2 (50% of maximal activity at pH 6.1 and at pH 8.2) [Hansen 2006]
Temperature optimum in Methanocaldococcus jannaschii: 85 °C [Hansen 2006]
Thermal stability in Methanocaldococcus jannaschii: 90 °C (melting temperature) [Hansen 2006]
Crystal structure in Methanocaldococcus jannaschii: sitting- and hanging-drop vapour diffusion methods, three-dimensional structures of the unliganded enzyme and a complex of the enzyme, an ATP analogue and adenosine are determined to 1.7 and 1.9 A resolution, respectively. In the crystal structure of the MjNK complex, subunit A adopts a closed conformation and subunit B an open conformation. In subunit A all substrates and Mg2+ are observed, whereas in subunit B only the ATP analogue can be clearly identified in the electron density [Arnfors 2006]; crystallized as the apoenzyme as well as in complex with an ATP analogue and Mg2+. The latter crystal form is also soaked with D-fructose 6-phosphate. Synchrotron-radiation data are collected to 1.70 A for the apoenzyme crystals and 1.93 A for the complex crystals. All crystals exhibit orthorhombic symmetry. The apoenzyme crystals contain one monomer per asymmetric unit whereas the complex crystals contain a dimer [Arnfors 2005]
Cloning in Methanocaldococcus jannaschii: expressed in Escherichia coli [Hansen 2006]
Substrates and products in Burkholderia thailandensis DSM 13276: ATP + 2'-deoxyadenosine -> ADP + 2'-deoxyadenosine 5'-phosphate (phosphate donor specificity in the order of relaltive velocity: ITP (200%), TTP (130%), GTP (125%), ATP (100%), CTP (45%), UTP (40%)) [Ota 2008]; ATP + adenosine -> ADP + adenosine 5'-phosphate (phosphate donor specificity in the order of relaltive velocity: ITP (200%), TTP (130%), GTP (125%), ATP (100%), CTP (45%), UTP (40%)) [Ota 2008]; ATP + ribavirin -> ADP + ribavirin 5'-phosphate (phosphate donor specificity in the order of relaltive velocity: ITP (200%), TTP (130%), GTP (125%), ATP (100%), CTP (45%), UTP (40%)) [Ota 2008]; ATP + uridine -> ADP + uridine 5'-phosphate (phosphate donor specificity in the order of relaltive velocity: ITP (200%), TTP (130%), GTP (125%), ATP (100%), CTP (45%), UTP (40%)) [Ota 2008]; in the presence of D-ribose, L-ribose, fructose, glucose, 2-deoxy-glucose, xanthosine, galactose, xylose, N-acetyl glucosamine, fructose-6-phosphate, mannose-6-phosphate and ribose-5-phosphate, the activity is below the detection limit. No activity with cytidine or thamidine [Ota 2008]
Natural substrates and products in Methanocaldococcus jannaschii DSM 2661: the enzyme plays a role in nucleotide metabolism [Hansen 2006]
Substrates and products in Methanocaldococcus jannaschii DSM 2661: ATP + cytidine -> ADP + CMP (at 70°C the Vmax/Km-value for cytidine is 93% of the Vmax/Km-value for inosine. At 50°C the Vmax/Km-value for cytidine is 59% of the Vmax/Km-value for inosine. Neither ADP, acetyl phosphate, nor diphosphate can replace ATP) [Hansen 2006]; ATP + guanosine -> ADP + GMP (at 70°C the Vmax/Km-value for guanosine is 52% of the Vmax/Km-value for inosine. At 50°C the Vmax/Km-value for guanosine is 52% of the Vmax/Km-value for inosine. Neither ADP, acetyl phosphate, nor diphosphate can replace ATP) [Hansen 2006]; ATP + inosine -> ADP + IMP (relative phosphoryl donor specificity: ATP (100%), ITP (41%), GTP (40%), UTP (8%), CTP (6%)) [Hansen 2006]; adenosine, xanthosine, 2'-deoxyadenosine, uridine, and thymidine are used at low rates, the enzyme catalyses the ATP-dependent phosphorylation of D-fructose 6-phosphate at an extremely low rate [Hansen 2006]

Enzyme: EC 2.7.1.B20: broad specificity nucleoside kinase.
Class: Transferases > Transferring phosphorus-containing groups > Phosphotransferases with an alcohol group as acceptor
Synonyms: BTH_I1158, MJ0406, MjNK, NTP:nucleoside kinase, nucleoside kinase, PFK-B sugar kinase, Ta0880
BRENDA pathways: purine metabolism; pyrimidine metabolism
KEGG pathways: Purine metabolism; Pyrimidine metabolism
MetaCyc pathways: adenine and adenosine salvage V; adenine and adenosine salvage VI; guanine and guanosine salvage III; nucleoside and nucleotide degradation (archaea); purine deoxyribonucleosides salvage; pyrimidine ribonucleosides salvage I
Protein in Burkholderia thailandensis: BTH_I1158 (Q2SZE4) [Ota 2008]
Names used in Burkholderia thailandensis: BTH_I1158 (locus name) [Ota 2008]; nucleoside kinase [Ota 2008]
Protein in Thermoplasma acidophilum: Ta0880 (Q9HJT3) [Elkin 2013]
Names used in Thermoplasma acidophilum: Ta0880 (locus name) [Elkin 2013]
Protein in Methanocaldococcus jannaschii: MJ0406 (Q57849) [Arnfors 2006, Arnfors 2005, Hansen 2006]
Names used in Methanocaldococcus jannaschii: MJ0406 (locus name) [Arnfors 2006, Arnfors 2005, Hansen 2006]; MjNK [Arnfors 2006]; nucleoside kinase [Arnfors 2006]; NTP:nucleoside kinase [Hansen 2006]; PFK-B sugar kinase [Hansen 2006]
Protein in Burkholderia thailandensis DSM 13276: BTH_I1158 (Q2SZE4) [Ota 2008]
Protein in Methanocaldococcus jannaschii DSM 2661: MJ0406 (Q57849) [Arnfors 2006, Hansen 2006]

References:
[Ota 2008] Ota, H.; Sakasegawa, S.; Yasuda, Y.; Imamura, S.; Tamura, T. A novel nucleoside kinase from Burkholderia thailandensis: a member of the phosphofructokinase B-type family of enzymes (2008), FEBS J., 275, 5865-5872.
[Arnfors 2006] Arnfors, L.; Hansen, T.; Schönheit, P.; Ladenstein, R.; Meining, W. Structure of Methanocaldococcus jannaschii nucleoside kinase: an archaeal member of the ribokinase family (2006), Acta Crystallogr. Sect. D, 62, 1085-1097.
[Arnfors 2005] Arnfors, L.; Hansen, T.; Meining, W.; Schönheit, P.; Ladenstein, R. Expression, purification, crystallization and preliminary X-ray analysis of a nucleoside kinase from the hyperthermophile Methanocaldococcus jannaschii (2005), Acta Crystallogr. Sect. F, 61, 591-594.
[Hansen 2006] Hansen, T.; Arnfors, L.; Ladenstein, R.; Schönheit, P. The phosphofructokinase-B (MJ0406) from Methanocaldococcus jannaschii represents a nucleoside kinase with a broad substrate specificity (2006), Extremophiles, 11, 105-114.
[Elkin 2013] Elkin, S.R.; Kumar, A.; Price, C.W.; Columbus, L. A broad specificity nucleoside kinase from Thermoplasma acidophilum (2013), Proteins, 81, 568-582.